An enzyme

## Reaction
* 2 ATP = 2 diphosphate + cyclic di-3',5'-adenylate

## Reactions in KEGG
* 2 ATP <=> 2 Diphosphate + Cyclic di-3',5'-adenylate (R10342)

## Substrates
* ATP

## Products
* diphosphate; cyclic di-3',5'-adenylate

Name of this enzyme: diadenylate cyclase
EC 2.7.7.85
Class: Transferases > Transferring phosphorus-containing groups > Nucleotidyltransferases
Systematic name: ATP:ATP adenylyltransferase (cyclizing)
Also called: cyclic-di-AMP synthase; dacA (gene name); disA (gene name)

## Comment
* Cyclic di-3',5'-adenylate is a bioactive molecule produced by some bacteria and archaea, which may function as a secondary signalling molecule [1].The intracellular bacterial pathogen Listeria monocytogenes secretes it into the host's cytosol, where it triggers a cytosolic pathway of innate immunity [2].

## Orthologs
* diadenylate cyclase (dacA, K18672)
* diadenylate cyclase (disA, K07067)

## History
* EC 2.7.7.85 created 2013

## References
* Witte G et al. Structural biochemistry of a bacterial checkpoint protein reveals diadenylate cyclase activity regulated by DNA recombination intermediates. Mol Cell 30:167-78 (2008) PMID:18439896
* Woodward JJ et al. c-di-AMP secreted by intracellular Listeria monocytogenes activates a host type I interferon response. Science 328:1703-5 (2010) PMID:20508090
